Organism: Mus musculus

Ligands in cell-cell communication lists:
1. Lep (Leptin): listed by Yuzwa 2016

Receptor: Cd33
Protein name: Myeloid cell surface antigen CD33